Pathway: N-glycan metabolism
Organism: Macaca fascicularis (Crab-eating macaque) (Cynomolgus monkey)

Class: Glycan metabolism

Member: Neutral alpha-glucosidase AB, gene GANAB, UniProt Q4R4N7, EC 3.2.1.207
  N(4)-(alpha-D-Glc-(1->3)-alpha-D-Man-(1->2)-alpha-D-Man-(1->2)-alpha-D-Man-(1->3)-[alpha-D-Man-(1->2)-alpha-D-Man-(1->3)-[alpha-D-Man-(1->2)-alpha-D-Man-(1->6)]-alpha-D-Man-(1->6)]-beta-D-Man-(1->4)-beta-D-GlcNAc-(1->4)-beta-D-GlcNAc)-L-asparaginyl-[protein] + H2O = N(4)-(alpha-D-Man-(1->2)-alpha-D-Man-(1->2)-alpha-D-Man-(1->3)-[alpha-D-Man-(1->2)-alpha-D-Man-(1->3)-[alpha-D-Man-(1->2)-alpha-D-Man-(1->6)]-alpha-D-Man-(1->6)]-beta-D-Man-(1->4)-beta-D-GlcNAc-(1->4)-beta-D-GlcNAc)-L-asparaginyl-[protein] (N-glucan mannose isomer 9A1,2,3B1,2,3) + beta-D-glucose [RHEA:56000]
  N(4)-(alpha-D-Glc-(1->3)-alpha-D-Glc-(1->3)-alpha-D-Man-(1->2)-alpha-D-Man-(1->2)-alpha-D-Man-(1->3)-[alpha-D-Man-(1->2)-alpha-D-Man-(1->3)-[alpha-D-Man-(1->2)-alpha-D-Man-(1->6)]-alpha-D-Man-(1->6)]-beta-D-Man-(1->4)-beta-D-GlcNAc-(1->4)-beta-D-GlcNAc)-L-asparaginyl-[protein] + H2O = N(4)-(alpha-D-Glc-(1->3)-alpha-D-Man-(1->2)-alpha-D-Man-(1->2)-alpha-D-Man-(1->3)-[alpha-D-Man-(1->2)-alpha-D-Man-(1->3)-[alpha-D-Man-(1->2)-alpha-D-Man-(1->6)]-alpha-D-Man-(1->6)]-beta-D-Man-(1->4)-beta-D-GlcNAc-(1->4)-beta-D-GlcNAc)-L-asparaginyl-[protein] + beta-D-glucose [RHEA:55996]
  Location: Endoplasmic reticulum. Golgi apparatus. Melanosome
  Function: Catalytic subunit of glucosidase II that cleaves sequentially the 2 innermost alpha-1,3-linked glucose residues from the Glc(2)Man(9)GlcNAc(2) oligosaccharide precursor of immature glycoproteins. Required for PKD1/Polycystin-1 and PKD2/Polycystin-2 maturation and localization to the cell surface and cilia.
  Evidence for the pathway: by similarity
